Pathway figure: Protective effect and mechanism of berberine for sepsis‐related gastric injury
Paper: Berberine safeguards sepsis‐triggered acute gastric damage and inhibits pyroptosis in gastric epithelial cells via suppressing the ubiquitination and degradation of Nrf2. Shu‐Rui Xie, et al. Kaohsiung J Med Sci. 2024 Nov;40(11). PMC11895072, F7
Text mining of the figure suggests these Homo sapiens genes: KEAP1, GABPA, NFE2L2, NLRP3, CALML3, CSRP3, COTL1, TNF, IL18, IL1A, IL1B, STS, PYCARD, HMOX1

Caption: The protective effect and mechanism of berberine for sepsis‐related gastric injury. Berberine binds to Keap1, inhibiting the ubiquitination of Nrf2, thereby activating the Keap1/Nrf2 signaling pathway and subsequently reducing sepsis‐induced gastric injury
